Reaction: (15Z)-tetracosenoate (MNXM1108399) [side 1] + Na(+) (MNXM27) [side 1] = (15Z)-tetracosenoate (MNXM1108399) [side 2] + Na(+) (MNXM27) [side 2]
Mass and charge balanced. Transport between compartments.

The same reaction in each source database:
- BiGG: Sodium [extracellular] + Nervonic acid [extracellular] = Sodium [cytosol] + Nervonic acid [cytosol]
- VMH: Sodium [cytosol] + nervonate [cytosol] => Sodium [extracellular] + nervonate [extracellular]

Names: Fatty acid electroneutral transport

Source identifiers: BiGG FATP9t, VMH FATP9t
MetaNetX MNXR99458
